Type: protein
Organism: Homo sapiens

Curated causal relations that act on it:
- P-TEFb (complex: CCNT1, CDK9) destabilizes [this protein] by phosphorylation.
  Evidence (PMID 17135274; Homo sapiens, HEK-293 cell): P-TEFb phosphorylates Af4 and down-regulates its transactivation activity. P-TEFb also phosphorylates AF4 which down-regulates its transactivation activity, providing a negative feedback mechanism for the control of P-TEFb elongation activity

Regulated entity: AFF2
Identifier: P51816
Protein name: AF4/FMR2 family member 2